Polypeptide chain elongation in Ralstonia nicotianae (strain ATCC BAA-1114 / GMI1000) (Ralstonia solanacearum)

Class: Protein biosynthesis

Member: Elongation factor P, gene efp (RSc1069), UniProt Q8Y0H5
  Location: Cytoplasm
  Function: Involved in peptide bond synthesis. Stimulates efficient translation and peptide-bond synthesis on native or reconstituted 70S ribosomes in vitro. Probably functions indirectly by altering the affinity of the ribosome for aminoacyl-tRNA, thus increasing their reactivity as acceptors for peptidyl transferase.
  Evidence for the pathway: by sequence model
